HCV Core to IFN signaling pathway
KEGG network element N00270, Homo sapiens
Type: Pathogen

Definition:
Core -| (STAT1+STAT2+IRF9)

Steps:
(1) Core inhibits (STAT1+STAT2+IRF9).

Perturbants:
K22271 (Core)  Core; HCV core protein

Genes:
STAT1; signal transducer and activator of transcription 1 (GeneID 6772)
STAT2; signal transducer and activator of transcription 2 (GeneID 6773)
IRF9; interferon regulatory factor 9 (GeneID 10379)

Network maps:
TLR signaling (nt06517)
Hepatocellular carcinoma (nt06263)
IFN signaling (cancer) (nt06222)
Hepatitis C virus (HCV) (nt06163)

Pathways:
Hepatitis C (hsa05160)

Diseases:
Hepatocellular carcinoma (H00048)

References:
Bode JG et al. Subversion of innate host antiviral strategies by the hepatitis C virus. Arch Biochem Biophys 462:254-65 (2007) doi:10.1016/j.abb.2007.03.033
Horner SM and Gale M Jr. Intracellular innate immune cascades and interferon defenses that control hepatitis C virus. J Interferon Cytokine Res 29:489-98 (2009) doi:10.1089/jir.2009.0063
Melen K et al. Expression of hepatitis C virus core protein inhibits interferon-induced nuclear import of STATs. J Med Virol 73:536-47 (2004) doi:10.1002/jmv.20123
Lin W et al. Hepatitis C virus core protein blocks interferon signaling by interaction with the STAT1 SH2 domain. J Virol 80:9226-35 (2006) doi:10.1128/JVI.00459-06
